Glycine regulon
Hyphomonas neptunium ATCC 15444, RegPrecise 3

Biological process: Glycine metabolism
Effector: Glycine
Regulator family: RF00504
Regulog: Glycine - Rhodobacterales
Regulator type: RNA regulatory element
Size: 4 genes in 1 operons
Method: comparative genomics reconstruction; positions are relative to the first gene's start codon

Regulated operons:
- gcvT-gcvH-gcvP-gcvP. Element: ATTCTCTTCCGGGAG... at -238 (score 60.6); ATCAACACGCTGGAA... at -150 (score 50.4). Genes: gcvT (HNE_2719): Aminomethyltransferase (glycine cleavage system T protein) (EC 2.1.2.10); gcvH (HNE_2720): Glycine cleavage system H protein; gcvP (HNE_2721): Glycine dehydrogenase [decarboxylating] (glycine cleavage system P protein) (EC 1.4.4.2); gcvP (HNE_2722): Glycine dehydrogenase [decarboxylating] (glycine cleavage system P protein) (EC 1.4.4.2).
